A KEGG ortholog group

[Pathways]
- Signaling pathways regulating pluripotency of stem cells (map04550)

[Diseases]
- Hypoplastic left heart syndrome (H01272)

[Functional classification]
- KEGG Orthology (KO) > Brite Hierarchies > Protein families: genetic information processing > Transcription factors
- Transcription factors > Eukaryotic type > Basic helix-loop-helix (bHLH) > Tal/Twist/Atonal/Hen, Mesodermal Twist-like factors

This ortholog is heart-and neural crest derivatives-expressed protein 1.
KEGG ortholog K09071
Symbol: HAND1

[Genes in model organisms]
- Homo sapiens (human): HAND1
- Mus musculus (house mouse): Hand1
- Rattus norvegicus (rat): Hand1

[References]
- Knofler M et al. Human Hand1 basic helix-loop-helix (bHLH) protein: extra-embryonic expression pattern, interaction partners and identification of its transcriptional repressor domains. Biochem J 361:641-51 (2002) doi:10.1042/bj3610641
